iEC042_1314: Benzoate degradation
Organism: Escherichia coli 042
1 reaction and 1 gene.

1. 3-oxoadipyl-CoA thiolase (3OXCOAT), EC 2.3.1.16, 2.3.1.174
   CoA + 3-Oxoadipyl-CoA -> Acetyl-CoA + Succinyl-CoA  (cytosol)
   Genes: EC042_3042